Organism: Agrobacterium tumefaciens str. C58
Category: Disease

Summary
The virH operon is part of the broader virulence (vir) regulon that is essential for a bacterium's ability to transfer T-DNA to plant cells, causing crown gall disease. The virulence genes are typically located on the Ti (tumor-inducing) plasmid, and their expression is regulated in response to plant-derived signals. The bicistronic virH operon is composed of 2 genes - virH1 and virH2 whose proteins resemble those of the cytochrome P450-type mono-oxygenases family. Expression of this operon is induced by phenolic compounds e.g., acetosyringone (AS) and repressed by indole acetic acid (IAA) which acts as a competitive inhibitor of AS. This expression is controlled by virA which encodes for a transmembrane histidine protein kinase and virG which encodes a cytoplasmic response regulator. AS binds to transmembrane histidine protein kinase virA, resulting in phosphorylation of virG which then binds to the vir box (10 to 12bp sequences) in the promoter region and initiates transcription. VirH2 is reponsible for a O-demethylation reaction which converts ferulic acid (a plant phenolic defence compound) to caffeic acid, which is less toxic, thus facilitating pathogenicity. VirH1, sharing 20% identitiy to virH2, is also involved in metabolism of phenolic compounds, though different from those metabolized by virH2.

Proteins
Cytochrome P450

Genes in the diagram
virA, virG, virH1, virH2

Compounds and other labels in the diagram
Phosphate; Promoter; Protein

Pathway: Virulence Pathway (virH operon activation) (PW292565)